Ortholog: CRISPR-associated protein Csa2
KEGG ortholog K19074
Symbol: csa2

[Functional classification]
  KEGG Orthology (KO) > Brite Hierarchies > Protein families: signaling and cellular processes > Prokaryotic defense system
  Prokaryotic defense system > CRISPR-Cas system > Type I CRISPR-Cas system > Subtype I-A factors

[Cross-references]
  COG: COG1857

[References]
  Lintner NG et al. Structural and functional characterization of an archaeal clustered regularly interspaced short palindromic repeat (CRISPR)-associated complex for antiviral defense (CASCADE). J Biol Chem 286:21643-56 (2011) doi:10.1074/jbc.M111.238485
